Intraflagellar transport complex A
Organism: Caenorhabditis elegans
Complex Portal accession: CPX-1289
Also called: Intraflagellar transport complex A; IFT A complex; Intraflagellar transport particle A

IFT particles, composed of the IFT-A and IFT-B (CPX-1290) complexes, enable bidirectional motility along axoneme microtubules essential for the formation (ciliogenesis) and maintenance of cilia that assemble within a membrane projection from the cell surface. Outward or anterograde movement from the cell body to the ciliary tip is powered by kinesin-2 while the inward or retrograde movement back to the cell body is powered by cytoplasmic Dynein-2 motor. May be required for ciliary entrance and transport of specific ciliary cargo proteins such as che-3 (Q19542) which are related to motility.

Properties: IFT particles form from the IFT-A and IFT-B sub-complexes.

Gene Ontology: cilium assembly (GO:0060271); cilium (GO:0005929); intraciliary retrograde transport (GO:0035721); intraciliary transport particle A (GO:0030991)

Components:
dyf-2 (WD repeat-containing protein dyf-2, UniProt G5ECZ4)
daf-10 (Intraflagellar transport protein 122 homolog, UniProt G5EFW7)
che-11 (UniProt P90757)
ifta-1 (UniProt Q18859)
ift-139 (Tetratricopeptide repeat protein 21 homolog, UniProt Q20255)
ift-43 (Intraflagellar transport protein 43 homolog, UniProt Q9BIA4)

Evidence: biological system reconstruction evidence based on inference from background scientific knowledge used in manual assertion (ECO:0005547); intact:EBI-16011523
References: PMID 28479320, PMID 22922713